AT1G64470, ubiquitin-like protein (Arabidopsis thaliana)

Lipid-related gene in the LIPID MAPS Proteome Database (LMP010791). Gene ID 842755. UniProt Q9SGW8.

Synonyms: F1N19.30; F1N19_30
Alternate names: ubiquitin-like protein
EC Number: 2.7.1.67
Catalytic Activity: ATP + 1-phosphatidyl-1D-myo-inositol = ADP + 1-phosphatidyl-1D-myo-inositol 4-phosphate.
Function: The phosphorylation of phosphatidylinositol (PI) to PI4P is the first committed step in the generation of phosphatidylinositol 4,5-bisphosphate (PIP2), a precursor of the second messenger inositol 1,4,5-trisphosphate (InsP3). {ECO:0000250}.
Induction: By salt. {ECO:0000269 PubMed:23323832}.
Similarity: Belongs to the PI3/PI4-kinase family. Type II PI4K subfamily. {ECO:0000305}.
Similarity: Contains 1 PI3K/PI4K domain. {ECO:0000305}.
Similarity: Contains 2 ubiquitin-like domains. {ECO:0000255 PROSITE-ProRule:PRU00214}.
Subcellular Location: Membrane {ECO:0000269 PubMed:23323832}; Peripheral membrane protein {ECO:0000269 PubMed:23323832}; Cytoplasmic side {ECO:0000269 PubMed:23323832}.
GO function: 1-phosphatidylinositol 4-kinase activity (IEA)
GO process: response to salt stress (IDA)
GO component: membrane (IEA)
Domains: Phosphatidylinositol 3-/4-kinase, catalytic domain; Ubiquitin-like; Ubiquitin-related domain